# polyketide synthase Pks13
Class: protein
Family: Bacterial protein targets

Ligands:
1. TAM16 (inhibitor, inhibition, selective; pIC50 6.7; mycobacterium tuberculosis; PMID 28669536)